Relations of Homo sapiens KCNC4 in HumanCyc, through Pathway Commons
These relations were computed from reaction records, so a cited paper may support only one of the underlying steps.

KCNC4 catalyses a step that follows the step catalysed by SLC24A1.
KCNC4 catalyses a step that precedes the step catalysed by SLC24A1.
KCNC4 controls transport of the chemical potassium(1+) [PMID 9023774, 9230439, 9452476, 9831708, 10025409, 10219239 and 51 more].